# (S)-Autumnaline <=> Floramultine
KEGG reaction R08454

Equation:
(S)-Autumnaline <=> Floramultine

Compounds:
- (S)-Autumnaline (C16707, C21H27NO5)
- Floramultine (C16713, C21H25NO5)

Substrate-product pairs:
- (S)-Autumnaline / Floramultine (RC02286)

Pathways:
- Isoquinoline alkaloid biosynthesis (map00950)

Comment:
- oxidoreduction
- incomplete reaction
